MNXR165799: phytochromobilin:ferredoxin oxidoreductase

Reaction: 2 oxidized [2Fe-2S]-[ferredoxin] + (3Z)-phytochromobilin = 2 reduced [2Fe-2S]-[ferredoxin] + biliverdin IXalpha
Not balanced or not checked.
Compounds:
- oxidized [2Fe-2S]-[ferredoxin] (MNXM1089881; rheaG:10000)
- (3Z)-phytochromobilin (MNXM733867; chebi:57439), C33H34N4O6, charge -2, SMILES C=CC1=C(C)/C(=C/C2=N/C(=C\C3=C(CCC(=O)[O-])C(C)=C(/C=C4\NC(=O)[C@H](C)\C4=C\C)N3)C(CCC(=O)[O-])=C2C)NC1=O
- reduced [2Fe-2S]-[ferredoxin] (MNXM1089882; rheaG:10001)
- biliverdin IXalpha (MNXM416; chebi:57991), C33H32N4O6, charge -2, SMILES C=CC1=C(C)/C(=C/C2=N/C(=C\C3=C(CCC(=O)[O-])C(C)=C(/C=C4\NC(=O)C(C)=C4C=C)N3)C(CCC(=O)[O-])=C2C)NC1=O
EC numbers: 1.3.7.4 (phytochromobilin:ferredoxin oxidoreductase)

The same reaction in each source database:
- Rhea 16377: (3Z)-phytochromobilin + 2 oxidized [2Fe-2S]-[ferredoxin] = biliverdin IXalpha + 2 reduced [2Fe-2S]-[ferredoxin] + 2 H(+)
